Organism: Mus musculus

Ligands in cell-cell communication lists:
- Wnt5a (Protein Wnt-5a): listed by Baccin 2020, Cain 2020, CellChatDB v2, CellTalkDB, ConnectomeDB2025, LIANA mouse consensus, NicheNet v1, OmniPath ligrecextra, Skelly 2018; ncWNT signalling; secreted signaling; KEGG: mmu04310; predicted; stimulation; Cytokine; secreted ligand; curators' verdict: not expressed; PMID 21518267, 20093360, 25605717
- Wnt1 (Proto-oncogene Wnt-1): listed by Baccin 2020, Cain 2020, CellTalkDB, ConnectomeDB2025, NicheNet v1, OmniPath ligrecextra, Skelly 2018, Yuzwa 2016; inferred from the human pair; stimulation; Cytokine; secreted ligand; curators' verdict: not expressed; PMID 28289266, 28733458, 15454084, 11448771
- Rspo3 (R-spondin-3): listed by Baccin 2020, Cain 2020, CellTalkDB, ConnectomeDB2025, LIANA mouse consensus, OmniPath ligrecextra, Skelly 2018; secreted ligand; curators' verdict: not expressed; PMID 16543246, 17976036
- Wnt2 (Protein Wnt-2): listed by Baccin 2020, Cain 2020, CellTalkDB, ConnectomeDB2025, NicheNet v1, OmniPath ligrecextra, Skelly 2018; inferred from the human pair; predicted; stimulation; Cytokine; ecm ligand; curators' verdict: not expressed; PMID 28553956, 23815780
- Wnt3 (Proto-oncogene Wnt-3): listed by Baccin 2020, Cain 2020, CellTalkDB, ConnectomeDB2025, NicheNet v1, OmniPath ligrecextra, Skelly 2018; stimulation; secreted ligand; curators' verdict: not expressed; PMID 31036956, 20093360, 18528331, 15454084
- Wnt3a (Protein Wnt-3a): listed by Baccin 2020, Cain 2020, CellTalkDB, ConnectomeDB2025, NicheNet v1, OmniPath ligrecextra, Skelly 2018; predicted; stimulation; secreted ligand; curators' verdict: not expressed; PMID 20093360, 22303445, 25605717, 30304675, 22653731
- Igfbp4 (Insulin-like growth factor-binding protein 4): listed by Baccin 2020, Cain 2020, ConnectomeDB2025, LIANA mouse consensus, OmniPath ligrecextra, Skelly 2018; secreted ligand; curators' verdict: not expressed; PMID 18528331
- Rspo1 (R-spondin-1): listed by Cain 2020, ConnectomeDB2025, LIANA mouse consensus, Skelly 2018; PMID 16543246
- Wnt11 (Protein Wnt-11): listed by CellChatDB v2, ConnectomeDB2025, LIANA mouse consensus, OmniPath ligrecextra; ncWNT signalling; secreted signaling; KEGG: mmu04310; inferred from the human pair; stimulation; PMID 29717114
- Wnt5b (Protein Wnt-5b): listed by CellChatDB v2, ConnectomeDB2025, OmniPath ligrecextra; ncWNT signalling; secreted signaling; KEGG: mmu04310; stimulation; PMID 20093360, 25605717, 26849959
- Wnt4 (Protein Wnt-4): listed by CellTalkDB, ConnectomeDB2025; PMID 25605717
- Wnt8a (Protein Wnt-8a): listed by ConnectomeDB2025, NicheNet v1; inferred from the human pair; predicted; PMID 28733458
- B1ASC1: listed by OmniPath ligrecextra; PMID 32196115, 16543246, 17976036
- Ror1 (Inactive tyrosine-protein kinase transmembrane receptor ROR1): listed by OmniPath ligrecextra; stimulation
- Ror2 (Tyrosine-protein kinase transmembrane receptor ROR2): listed by OmniPath ligrecextra; stimulation
- Ryk (Inactive tyrosine-protein kinase RYK): listed by OmniPath ligrecextra; stimulation; PMID 15454084, 17035295
- Wnt10a (Protein Wnt-10a): listed by ConnectomeDB2025; inferred from the human pair; PMID 28733458
- Wnt10b (Protein Wnt-10b): listed by CellTalkDB; PMID 24211389
- Wnt2b (Protein Wnt-2b): listed by ConnectomeDB2025; inferred from the human pair; PMID 39229119
- Wnt7a (Protein Wnt-7a): listed by ConnectomeDB2025; inferred from the human pair; PMID 28733458, 30304675
- Wnt7b (Protein Wnt-7b): listed by ConnectomeDB2025; inferred from the human pair; PMID 28733458
- Wnt9a (Protein Wnt-9a): listed by ConnectomeDB2025; inferred from the human pair; PMID 28733458
- Wnt9b (Protein Wnt-9b): listed by ConnectomeDB2025; PMID 20093360, 28733458

Receptor: Fzd8
Protein name: Frizzled-8